RHEA:43684: pyruvate, phosphate dikinase

Enzyme classification: EC 2.7.9.1, pyruvate, phosphate dikinase
Equation: L-histidyl/L-threonyl-[pyruvate, phosphate dikinase] + phosphate + ATP = N(tele)-phospho-L-histidyl/L-threonyl-[pyruvate, phosphate dikinase] + AMP + diphosphate + H(+)
Left side:
- L-histidyl/L-threonyl-[pyruvate, phosphate dikinase]: GENERIC:10649; reactive part L-histidine residue (CHEBI:29979); reactive part L-threonine residue (CHEBI:30013)
- phosphate [hydrogenphosphate]: CHEBI:43474; formula HO4P, charge -2; SMILES O=P([O-])([O-])O
- ATP [ATP(4−)]: CHEBI:30616; formula C10H12N5O13P3, charge -4; SMILES Nc1ncnc2c1ncn2[C@@H]1O[C@H](COP(=O)([O-])OP(=O)([O-])OP(=O)([O-])[O-])[C@@H](O)[C@H]1O
Right side:
- N(tele)-phospho-L-histidyl/L-threonyl-[pyruvate, phosphate dikinase]: GENERIC:10650; reactive part L-threonine residue (CHEBI:30013); reactive part N(tele)-phospho-L-histidine residue (CHEBI:83586)
- AMP [adenosine 5'-monophosphate(2−)]: CHEBI:456215; formula C10H12N5O7P, charge -2; SMILES Nc1ncnc2c1ncn2[C@@H]1O[C@H](COP(=O)([O-])[O-])[C@@H](O)[C@H]1O
- diphosphate [diphosphate(3−)]: CHEBI:33019; formula HO7P2, charge -3; SMILES O=P([O-])([O-])OP(=O)([O-])O
- H(+) [hydron]: CHEBI:15378; formula H, charge 1; SMILES [H+]
Reaction SMILES (left to right): *N[C@@H](CC1=CNC=N1)C(*)=O.*N[C@H](C(*)=O)[C@@H](C)O.O=P([O-])([O-])O.NC1=NC=NC2=C1N=CN2[C@@H]1O[C@H](COP(=O)([O-])OP(=O)([O-])OP(=O)([O-])[O-])[C@@H](O)[C@H]1O>>*N[C@H](C(*)=O)[C@@H](C)O.*N[C@@H](CC1=CN(P(=O)([O-])[O-])C=N1)C(*)=O.NC1=NC=NC2=C1N=CN2[C@@H]1O[C@H](COP(=O)([O-])[O-])[C@@H](O)[C@H]1O.O=P([O-])([O-])OP(=O)([O-])O.[H+]
Status: approved, chemically balanced.

Literature: PMID:6326674, PMID:5821721, PMID:20044937, PMID:16696949
